MRD1 (SGD:S000006316)
Organism: Saccharomyces cerevisiae S288C
Type: Gene Ontology causal activity model

Annotated activities:
- MRD1 has mRNA binding [high throughput direct assay: PMID 23222640]
- MRD1 acts in endonucleolytic cleavage in ITS1 to separate SSU-rRNA from 5.8S rRNA and LSU-rRNA from tricistronic rRNA transcript (SSU-rRNA, 5.8S rRNA, LSU-rRNA) [mutant phenotype: PMID 11884397]
- MRD1 acts in small-subunit processome assembly [mutant phenotype: PMID 18586827]
- MRD1 acts in endonucleolytic cleavage in 5'-ETS of tricistronic rRNA transcript (SSU-rRNA, 5.8S rRNA, LSU-rRNA) [mutant phenotype: PMID 11884397]
- MRD1 acts in endonucleolytic cleavage to generate mature 5'-end of SSU-rRNA from (SSU-rRNA, 5.8S rRNA, LSU-rRNA) [mutant phenotype: PMID 11884397]
- MRD1 has rRNA primary transcript binding [direct assay: PMID 23193268]
Other statements:
- MRD1 (located in nucleolus) [direct assay: PMID 11884397]
- MRD1 (part of 90S preribosome) [high throughput direct assay: PMID 12150911]